Organism: Homo sapiens
Source: CollecTRI2
Regulator class: candidate transcription cofactor
Content: signed links from curated resources and from text mining of abstracts (ExTRI2); counts in brackets are statements of an increase or a decrease

Activated targets (18):
- ABCG2 (ATP binding cassette subfamily G member 2 (JR blood group)): ExTRI2; PMID 38204601
- AKT1 (AKT serine/threonine kinase 1): ExTRI2; PMID 34686341
- ATM (ATM serine/threonine kinase): ExTRI2 (3 up, 1 down); PMID 21706008, 32031738, 25955491
- CCNB1 (cyclin B1): ExTRI2; PMID 17724460
- CDH2 (cadherin 2): ExTRI2; PMID 37154586
- CTNNB1 (catenin beta 1): ExTRI2; PMID 37154586
- ESR1 (estrogen receptor 1): ExTRI2 (3 up, 0 down); PMID 28216286
- KLK3 (kallikrein related peptidase 3): ExTRI2; PMID 35428760
- MAP3K7 (mitogen-activated protein kinase kinase kinase 7): ExTRI2; PMID 26285145
- MYC (MYC proto-oncogene, bHLH transcription factor): ExTRI2 (3 up, 0 down); PMID 32549753
- NBN (nibrin): ExTRI2; PMID 23115235, 25955491
- NFKBIA (NFKB inhibitor alpha): ExTRI2; PMID 26285145
- RAD51 (RAD51 recombinase): ExTRI2; PMID 23578064
- SNAI1 (snail family transcriptional repressor 1): ExTRI2; PMID 37154586
- SNAI2 (snail family transcriptional repressor 2): ExTRI2; PMID 32753472
- TP53BP1 (tumor protein p53 binding protein 1): ExTRI2 (3 up, 0 down); PMID 18337245, 32502756, 25337968, 24829461, 22120668, 23209566, 22101936, 20385748
- TWIST1 (twist family bHLH transcription factor 1): ExTRI2 (2 up, 0 down); PMID 27618486, 29748601
- XRCC6 (X-ray repair cross complementing 6): ExTRI2; PMID 23578064

Repressed targets (12):
- CHEK1 (checkpoint kinase 1): ExTRI2 (1 up, 1 down); PMID 21558560, 25955491
- CHEK2 (checkpoint kinase 2): ExTRI2 (1 up, 1 down); PMID 33016929, 25955491
- CXCL8 (C-X-C motif chemokine ligand 8): ExTRI2; PMID 28499869
- GSK3B (glycogen synthase kinase 3 beta): ExTRI2 (0 up, 3 down); PMID 35622272, 35789977
- H2AX (H2A.X variant histone): ExTRI2 (1 up, 1 down); PMID 22431734, 22101936
- HDAC2 (histone deacetylase 2): ExTRI2; PMID 35622272
- LGALS3 (galectin 3): ExTRI2 (0 up, 2 down); PMID 37391451
- PAX6 (paired box 6): ExTRI2; PMID 36791914
- PLK1 (polo like kinase 1): ExTRI2 (0 up, 2 down); PMID 21635870
- POLD4 (DNA polymerase delta 4, accessory subunit): ExTRI2 (1 up, 1 down); PMID 24300032, 23233665
- RARA (retinoic acid receptor alpha): ExTRI2; PMID 30992691
- TP53 (tumor protein p53): ExTRI2 (0 up, 2 down); PMID 23382699, 32031738

Targets with no sign in the literature, given a positive sign by the database's default rules (17):
- BRCA1 (BRCA1 DNA repair associated): ExTRI2; PMID 23038782, 27399284
- BRIP1 (BRCA1 interacting DNA helicase 1): ExTRI2; PMID 27399284
- DNMT1 (DNA methyltransferase 1): ExTRI2; PMID 35831895
- KAT5 (lysine acetyltransferase 5): ExTRI2; PMID 32031738
- KMT5A (lysine methyltransferase 5A): ExTRI2; PMID 33710666
- L3MBTL2 (L3MBTL histone methyl-lysine binding protein 2): ExTRI2; PMID 29581593, 31225475
- NONO (non-POU domain containing octamer binding): ExTRI2; PMID 30445466
- PAXIP1 (PAX interacting protein 1): ExTRI2; PMID 19414588
- PCNA (proliferating cell nuclear antigen): ExTRI2; PMID 29321089
- PML (PML nuclear body scaffold): ExTRI2; PMID 26675234
- RBBP8 (RB binding protein 8, endonuclease): ExTRI2; PMID 27399284
- RNF168 (ring finger protein 168): ExTRI2; PMID 19372751, 20023648
- TJP1 (tight junction protein 1): ExTRI2; PMID 37154586
- TNFRSF1A (TNF receptor superfamily member 1A): ExTRI2; PMID 24980434
- TPP1 (tripeptidyl peptidase 1): ExTRI2; PMID 22101936
- XRCC5 (X-ray repair cross complementing 5): ExTRI2; PMID 22266820
- YBX1 (Y-box binding protein 1): ExTRI2; PMID 35831895

Regulator: RNF8 (ring finger protein 8)
